Organism: Pseudomonas aeruginosa LESB58
EC: 2.7.7.3
Copies in the complex: 6

Function
Reversibly transfers an adenylyl group from ATP to 4'-phosphopantetheine, yielding dephospho-CoA (dPCoA) and pyrophosphate.

Reactions catalysed
4'-phosphopantetheine + Adenosine triphosphate + Hydrogen Ion => Pyrophosphate + Dephospho-CoA

Enzyme or complex: phosphopantetheine adenylyltransferase (Phosphopantetheine adenylyltransferase, coaD, UniProt B7V2S6)